# O-Acetyldihydrocodeine hydrochloride
KEGG drug D07557
Also called: Acetylcodone (TN)

Properties:
* Formula: C20H25NO4. HCl
* Exact mass: 379.1550
* Mol weight: 379.88

Efficacy:
* Antitussive, Opioid receptor agonist

Targets:
* OPRM1

Pathways of the targets:
* Neuroactive ligand-receptor interaction (hsa04080)

Class:
* Neuropsychiatric agent
* DG01564  Opioid receptor agonist
* DG01563  mu-Opioid receptor agonist

Classification:
* Anatomical Therapeutic Chemical (ATC) classification > R RESPIRATORY SYSTEM > R05 COUGH AND COLD PREPARATIONS > R05D COUGH SUPPRESSANTS, EXCL. COMBINATIONS WITH EXPECTORANTS > R05DA Opium alkaloids and derivatives > R05DA12 Acetyldihydrocodeine
* Drug groups > Neuropsychiatric agent > DG01564  Opioid receptor agonist > DG01563  mu-Opioid receptor agonist
* Target-based classification of drugs > G Protein-coupled receptors > Rhodopsin family > Opioid > OPRM1
* Narcotics and psychotropics in Japan [br08308.html] > Narcotics by Control Act Article 2 Table 1 (76 substances)

Comment:
* Opium alkaloid
* ATC code: R05DA12

Cross-references:
* CAS: 84824-86-2
* PubChem: 51091878
* LigandBox: D07557
* NIKKAJI: J281.314I
